Glycerol Metabolism IV (Glycerophosphoglycerol) (SMP0000934, PW000917)

Organism: Escherichia coli
Category: Metabolite Pathway / Metabolic

Summary
Glycerol metabolism starts with glycerol is introduced into the cytoplasm through a glycerol channel GlpF Glycerol is then phosphorylated through an ATP mediated glycerol kinase resulting in a Glycerol 3-phosphate. This compound can also be obtained through glycerophosphoglycerol reacting with water through a glycerophosphoryl diester phosphodiesterase producing a benzyl alcohol, a hydrogen ion and a glycerol 3-phosphate or the campound can be introduced into the cytoplasm through a glycerol-3-phosphate:phosphate antiporter. Glycerol 3-phosphate is then metabolized into a dihydroxyacetone phosphate in both aerobic or anaerobic conditions. In anaerobic conditions the metabolism is done through the reaction of glycerol 3-phosphate with a menaquinone mediated by a glycerol-3-phosphate dehydrogenase protein complex. In aerobic conditions, the metabolism is done through the reaction of glycerol 3-phosphate with ubiquinone mediated by a glycerol-3-phosphate dehydrogenase [NAD(P]+]. Dihydroxyacetone phosphate is then introduced into the fructose metabolism by turning a dihydroxyacetone into an isomer through a triosephosphate isomerase resulting in a D-glyceraldehyde 3-phosphate which in turn reacts with a phosphate through a NAD dependent Glyceraldehyde 3-phosphate dehydrogenase resulting in a glyceric acid 1,3-biphosphate. This compound is desphosphorylated by a phosphoglycerate kinase resulting in a 3-phosphoglyceric acid.This compound in turn can either react with a 2,3-bisphosphoglycerate-independent phosphoglycerate mutase or a 2,3-bisphosphoglycerate-independent phosphoglycerate mutase resulting in a 2-phospho-D-glyceric acid. This compound interacts with an enolase resulting in a phosphoenolpyruvic acid and water. Phosphoenolpyruvic acid can react either through a AMP driven phosphoenoylpyruvate synthase or a ADP driven pyruvate kinase protein complex resulting in a pyruvic acid. Pyruvic acid reacts with CoA through a NAD driven pyruvate dehydrogenase complex resulting in a carbon dioxide and a Acetyl-CoA which gets incorporated into the TCA cycle pathway.

Reactions
1. Transport: Glycerol [Periplasmic Space] => Glycerol [Cytosol]; transporter: glycerol channel GlpF (glpF)
2. Glycerol + Adenosine triphosphate => Adenosine diphosphate + Hydrogen Ion + Glycerol 3-phosphate; catalysed by glycerol kinase (glpK); EC 2.7.1.30
3. Transport: Phosphate [Cytosol] + Glycerol 3-phosphate [Periplasmic Space] => Phosphate [Periplasmic Space] + Glycerol 3-phosphate [Cytosol]; transporter: Glycerol-3-phosphate transporter (glpT)
4. Glycerol 3-phosphate + Ubiquinone-1 => Dihydroxyacetone phosphate + Ubiquinol-1; catalysed by glycerol-3-phosphate dehydrogenase (aerobic) (gpsA); EC 1.1.1.94
5. menaquinone-8 + Glycerol 3-phosphate => Dihydroxyacetone phosphate + Menaquinol 8; catalysed by glycerol-3-phosphate dehydrogenase (anaerobic) (glpA, glpB, glpC); EC 1.1.5.3
6. Water + Glycerophosphoglycerol => Benzyl alcohol + Hydrogen Ion + Glycerol 3-phosphate; catalysed by glycerophosphoryl diester phosphodiesterase, periplasmic (glpQ), Glycerophosphoryl diester phosphodiesterase_ (ugpQ)
7. β-D-Glucose [Periplasmic Space] + HPr - phosphorylated [Cytosol] => β-D-Glucose 6-phosphate [Cytosol] + HPr [Cytosol]; catalysed by glucose PTS permease (ptsG, crr) in Inner Membrane; EC 2.7.1.69
8. β-D-Glucose 6-phosphate => Fructose 6-phosphate; catalysed by phosphoglucose isomerase (pgi); EC 5.3.1.9
9. Fructose 6-phosphate + Phosphate => Water + Fructose 1,6-bisphosphate; catalysed by fructose-1,6-bisphosphatase (yggF), fructose 1,6-bisphosphatase 2 (glpX), Fructose-1,6-bisphosphatase 1 (fbp), Phosphatase ybhA (ybhA); EC 3.1.3.11
10. Fructose 1,6-bisphosphate <=> Dihydroxyacetone phosphate + D-Glyceraldehyde 3-phosphate; catalysed by fructose bisphosphate aldolase (fbaA, fbaB); EC 4.1.2.13
11. D-Glyceraldehyde 3-phosphate <=> Dihydroxyacetone phosphate; catalysed by triosephosphate isomerase (tpiA); EC 5.3.1.1
12. D-Glyceraldehyde 3-phosphate + NAD + Phosphate => NADH + Hydrogen Ion + Glyceric acid 1,3-biphosphate; catalysed by Glyceraldehyde 3-phosphate dehydrogenase (gapA); EC 1.2.1.12
13. Adenosine diphosphate + Glyceric acid 1,3-biphosphate => 3-Phosphoglyceric acid + Adenosine triphosphate; catalysed by Phosphoglycerate kinase (pgk); EC 2.7.2.3
14. 3-Phosphoglyceric acid => 2-Phospho-D-glyceric acid; catalysed by phosphoglycerate mutase (gpmA)
15. 2-Phospho-D-glyceric acid => Water + Phosphoenolpyruvic acid; catalysed by enolase (eno); EC 4.2.1.11
16. 2 Hydrogen Ion + Adenosine monophosphate + Phosphoenolpyruvic acid + Phosphate => Water + Pyruvic acid + Adenosine triphosphate; catalysed by phosphoenolpyruvate synthetase (ppsA); EC 2.7.9.2
17. Coenzyme A + Pyruvic acid + NAD => NADH + Carbon dioxide + Acetyl-CoA; catalysed by Pyruvate dehydrogenase complex; EC 1.2.4.1
18. Adenosine diphosphate + Hydrogen Ion + Phosphoenolpyruvic acid => Pyruvic acid + Adenosine triphosphate; catalysed by pyruvate kinase (pykA, pykF); EC 2.7.1.40
19. 3-Phosphoglyceric acid => 2-Phospho-D-glyceric acid; catalysed by 2,3-bisphosphoglycerate-independent phosphoglycerate mutase (gpmM)
20. Fructose 6-phosphate + Adenosine triphosphate => Adenosine diphosphate + Hydrogen Ion + Fructose 1,6-bisphosphate; catalysed by 6-phosphofructokinase-1 (pfkB, pfkA)

Linked pathways
TCA Cycle (SMP0000802) via Acetyl-CoA

Proteins
Anaerobic glycerol-3-phosphate dehydrogenase subunit B (glpB, P13033); Glucose-specific phosphotransferase enzyme IIA component (crr, P69783); Pyruvate kinase I (pykF, P0AD61); PTS system glucose-specific EIICB component (ptsG, P69786); Glyceraldehyde-3-phosphate dehydrogenase A (gapA, P0A9B2); Anaerobic glycerol-3-phosphate dehydrogenase subunit C (glpC, P0A996); Fructose-1,6-bisphosphatase class 1 (fbp, P0A993); Fructose-bisphosphate aldolase class 1 (fbaB, P0A991); Fructose-1,6-bisphosphatase class 2 (glpX, P0A9C9); Anaerobic glycerol-3-phosphate dehydrogenase subunit A (glpA, P0A9C0); Glycerol-3-phosphate dehydrogenase [NAD(P)+] (gpsA, P0A6S7); Uncharacterized protein yggF (yggF, P21437); Enolase (eno, P0A6P9); Glycerol uptake facilitator protein (glpF, P0AER0); Glucose-6-phosphate isomerase (pgi, P0A6T1); Phosphocarrier protein HPr (ptsH, P0AA04); Pyruvate kinase II (pykA, P21599); Fructose-bisphosphate aldolase class 2 (fbaA, P0AB71); Phosphoglycerate kinase (pgk, P0A799); Triosephosphate isomerase (tpiA, P0A858); Glycerophosphoryl diester phosphodiesterase (glpQ, P09394); 2,3-bisphosphoglycerate-dependent phosphoglycerate mutase (gpmA, P62707); 2,3-bisphosphoglycerate-independent phosphoglycerate mutase (gpmM, P37689); 6-phosphofructokinase II (pfkB, P06999); 6-phosphofructokinase I (pfkA, P0A796); Glycerol kinase (glpK, P0A6F3); Glycerol-3-phosphate transporter (glpT, P08194); Phosphatase ybhA (ybhA, P21829); Phosphoenolpyruvate synthase (ppsA, P23538); Glycerophosphoryl diester phosphodiesterase_ (ugpQ, P10908)

Metabolites
2-Phospho-D-glyceric acid; 3-Phosphoglyceric acid; Acetyl-CoA; Adenosine diphosphate; Adenosine monophosphate; Adenosine triphosphate; Benzyl alcohol; Carbon dioxide; Coenzyme A; D-Glyceraldehyde 3-phosphate; Dihydroxyacetone phosphate; Fructose 1,6-bisphosphate; Fructose 6-phosphate; Glyceric acid 1,3-biphosphate; Glycerol; Glycerol 3-phosphate; Glycerophosphoglycerol; Hydrogen Ion; Menaquinol 8; NAD; NADH; Phosphate; Phosphoenolpyruvic acid; Pyruvic acid; Ubiquinol-1; Ubiquinone-1; Water; menaquinone-8; β-D-Glucose; β-D-Glucose 6-phosphate

References
PMID 3522583, PMID 8436953, PMID 9162046, PMID 3286606, PMID 12893936, PMID 340460, PMID 1851953, PMID 14511906, PMID 2549364, PMID 1593646, PMID 10986273, PMID 1400248, PMID 8346018, PMID 6327623, PMID 2843822, PMID 7610040, PMID 9278503, PMID 16738553